Curated chemical-gene interactions, Comparative Toxicogenomics Database
Organism: Xenopus laevis

Effects on cell and tissue processes:
- the compound affects G protein-coupled serotonin receptor activity, in Oocytes (PMID 20307506)

Compound: alisol B 23-acetate (MeSH C526957)
